One subsystem of Kluyveromyces_marxianus-GEM, a genome-scale metabolic model of Kluyveromyces marxianus: 92 reactions and 39 genes.

1. active diffusion: 2-(alpha-hydroxyethyl)thiamine diphosphate [m]=>[c]
   2-(alpha-hydroxyethyl)thiamine diphosphate [mitochondrion] + ATP [mitochondrion] + H2O [mitochondrion] => 2-(alpha-hydroxyethyl)thiamine diphosphate [cytoplasm] + ADP [mitochondrion] + H+ [mitochondrion] + phosphate [mitochondrion]
   Genes: MDL1 [KLMA_10089] or MDL2 [KLMA_80021] or STE6 [KLMA_30034]

2. active diffusion: 4-aminobenzoate [c]=>[e]
   4-aminobenzoate [cytoplasm] + ATP [cytoplasm] + H2O [cytoplasm] => 4-aminobenzoate [extracellular] + ADP [cytoplasm] + H+ [cytoplasm] + phosphate [cytoplasm]

3. active diffusion: butanoic acid [c]=>[e]
   ATP [cytoplasm] + butanoic acid [cytoplasm] + H2O [cytoplasm] => ADP [cytoplasm] + butanoic acid [extracellular] + H+ [cytoplasm] + phosphate [cytoplasm]
   Genes: DNF3 [KLMA_20644] or DRS2 [KLMA_50118] or NEO1 [KLMA_70191] or SPF1 [KLMA_10710] or YPK9 [KLMA_50290]

4. active diffusion: fecosterol [c]=>[e]
   ATP [cytoplasm] + fecosterol [cytoplasm] + H2O [cytoplasm] => ADP [cytoplasm] + fecosterol [extracellular] + H+ [cytoplasm] + phosphate [cytoplasm]
   Genes: DNF3 [KLMA_20644] or DRS2 [KLMA_50118] or NEO1 [KLMA_70191] or SPF1 [KLMA_10710] or YPK9 [KLMA_50290]

5. active diffusion: glutathione [m]=>[c]
   ATP [mitochondrion] + glutathione [mitochondrion] + H2O [mitochondrion] => ADP [mitochondrion] + glutathione [cytoplasm] + H+ [mitochondrion] + phosphate [mitochondrion]
   Genes: ATM1 [KLMA_10506] or MDL1 [KLMA_10089] or MDL2 [KLMA_80021] or STE6 [KLMA_30034]

6. active diffusion: hexadec-2-enoyl-CoA [m]=>[c]
   ATP [mitochondrion] + H2O [mitochondrion] + hexadec-2-enoyl-CoA [cytoplasm] => ADP [mitochondrion] + H+ [mitochondrion] + hexadec-2-enoyl-CoA [mitochondrion] + phosphate [mitochondrion]
   Genes: PXA1 [KLMA_20193]

7. active diffusion: histamine [c]=>[e]
   ATP [cytoplasm] + H2O [cytoplasm] + histamine [cytoplasm] => ADP [cytoplasm] + H+ [cytoplasm] + histamine [extracellular] + phosphate [cytoplasm]
   Genes: BPT1 [KLMA_10678] or CDR4 [KLMA_10655] or MDL1 [KLMA_10089] or MDL2 [KLMA_80021] or PDR5 [KLMA_40244] or PDR5 [KLMA_40245] or SNQ2 [KLMA_10653] or STE6 [KLMA_30034] or YBT1 [KLMA_80415] or YCF1 [KLMA_40176]

8. active diffusion: lanosterol [c]=>[e]
   ATP [cytoplasm] + H2O [cytoplasm] + lanosterol [cytoplasm] => ADP [cytoplasm] + H+ [cytoplasm] + lanosterol [extracellular] + phosphate [cytoplasm]
   Genes: DNF3 [KLMA_20644] or DRS2 [KLMA_50118] or NEO1 [KLMA_70191] or SPF1 [KLMA_10710] or YPK9 [KLMA_50290]

9. active diffusion: laurate [c]=>[e]
   ATP [cytoplasm] + H2O [cytoplasm] + laurate [cytoplasm] => ADP [cytoplasm] + H+ [cytoplasm] + laurate [extracellular] + phosphate [cytoplasm]
   Genes: DNF3 [KLMA_20644] or DRS2 [KLMA_50118] or NEO1 [KLMA_70191] or SPF1 [KLMA_10710] or YPK9 [KLMA_50290]

10. active diffusion: myristoyl-CoA [m]=>[c]
   ATP [mitochondrion] + H2O [mitochondrion] + myristoyl-CoA [cytoplasm] => ADP [mitochondrion] + H+ [mitochondrion] + myristoyl-CoA [mitochondrion] + phosphate [mitochondrion]
   Genes: PXA1 [KLMA_20193]

11. active diffusion: palmitoyl-CoA [m]=>[c]
   ATP [mitochondrion] + H2O [mitochondrion] + palmitoyl-CoA [cytoplasm] => ADP [mitochondrion] + H+ [mitochondrion] + palmitoyl-CoA [mitochondrion] + phosphate [mitochondrion]
   Genes: PXA1 [KLMA_20193]

12. active diffusion: riboflavin [e]=>[c]
   ATP [cytoplasm] + H2O [cytoplasm] + riboflavin [extracellular] => ADP [cytoplasm] + H+ [cytoplasm] + phosphate [cytoplasm] + riboflavin [cytoplasm]
   Genes: CDR4 [KLMA_10655] or PDR5 [KLMA_40244] or PDR5 [KLMA_40245] or SNQ2 [KLMA_10653]

13. active diffusion: TDP [m]=>[c]
   ATP [mitochondrion] + H2O [mitochondrion] + TDP [mitochondrion] => ADP [mitochondrion] + H+ [mitochondrion] + phosphate [mitochondrion] + TDP [cytoplasm]
   Genes: MDL1 [KLMA_10089] or MDL2 [KLMA_80021] or STE6 [KLMA_30034]

14. active diffusion: thiamine [c]=>[e]
   ATP [cytoplasm] + H2O [cytoplasm] + thiamine [cytoplasm] => ADP [cytoplasm] + H+ [cytoplasm] + phosphate [cytoplasm] + thiamine [extracellular]
   Genes: BPT1 [KLMA_10678] or CDR4 [KLMA_10655] or MDL1 [KLMA_10089] or MDL2 [KLMA_80021] or PDR5 [KLMA_40244] or PDR5 [KLMA_40245] or SNQ2 [KLMA_10653] or STE6 [KLMA_30034] or YBT1 [KLMA_80415] or YCF1 [KLMA_40176]

15. active diffusion: trans-tetradec-2-enoyl-CoA [m]=>[c]
   ATP [mitochondrion] + H2O [mitochondrion] + trans-tetradec-2-enoyl-CoA [cytoplasm] => ADP [mitochondrion] + H+ [mitochondrion] + phosphate [mitochondrion] + trans-tetradec-2-enoyl-CoA [mitochondrion]
   Genes: PXA1 [KLMA_20193]

16. active diffusion: vitamin D3 [c]=>[e]
   ATP [cytoplasm] + H2O [cytoplasm] + vitamin D3 [cytoplasm] => ADP [cytoplasm] + H+ [cytoplasm] + phosphate [cytoplasm] + vitamin D3 [extracellular]
   Genes: DNF3 [KLMA_20644] or DRS2 [KLMA_50118] or NEO1 [KLMA_70191] or SPF1 [KLMA_10710] or YPK9 [KLMA_50290]

17. active diffusion: adenosine [c]=>[e]
   adenosine [cytoplasm] + ATP [cytoplasm] + H2O [cytoplasm] => adenosine [extracellular] + ADP [cytoplasm] + H+ [cytoplasm] + phosphate [cytoplasm]
   Genes: ADP1 [KLMA_20471] or CDR4 [KLMA_10655] or PDR5 [KLMA_40244] or PDR5 [KLMA_40245] or SNQ2 [KLMA_10653]

18. active diffusion: adenosine [e]=>[c]
   adenosine [extracellular] + ATP [cytoplasm] + H2O [cytoplasm] => adenosine [cytoplasm] + ADP [cytoplasm] + H+ [cytoplasm] + phosphate [cytoplasm]
   Genes: CDR4 [KLMA_10655] or PDR5 [KLMA_40244] or PDR5 [KLMA_40245] or SNQ2 [KLMA_10653]

19. active diffusion: D-glucitol [c]=>[e]
   ATP [cytoplasm] + D-glucitol [cytoplasm] + H2O [cytoplasm] => ADP [cytoplasm] + D-glucitol [extracellular] + H+ [cytoplasm] + phosphate [cytoplasm]
   Genes: COX7 [KLMA_80322] or KLMA_30456 or KLMA_40511 or KLMA_60198 or KLMA_70295 or MDJ2 [KLMA_20626] or PXA1 [KLMA_20193] or SBH1 [KLMA_80337] or SDH4 [KLMA_50550] or SEC61 [KLMA_20424] or SEC66 [KLMA_10811] or SRP102 [KLMA_20093] or SSH1 [KLMA_50087] or TIM17 [KLMA_10353] or TIM18 [KLMA_60294] or TIM21 [KLMA_50195] or TIM22 [KLMA_20731] or TOM20 [KLMA_70202] or YET1 [KLMA_40309] or YET3 [KLMA_40459]

20. active diffusion: D-glucitol [e]=>[c]
   ATP [cytoplasm] + D-glucitol [extracellular] + H2O [cytoplasm] => ADP [cytoplasm] + D-glucitol [cytoplasm] + H+ [cytoplasm] + phosphate [cytoplasm]
   Genes: CDR4 [KLMA_10655] or PDR5 [KLMA_40244] or PDR5 [KLMA_40245] or SNQ2 [KLMA_10653]

21. active diffusion: D-mannitol [c]=>[e]
   ATP [cytoplasm] + D-mannitol [cytoplasm] + H2O [cytoplasm] => ADP [cytoplasm] + D-mannitol [extracellular] + H+ [cytoplasm] + phosphate [cytoplasm]
   Genes: COX7 [KLMA_80322] or KLMA_30456 or KLMA_40511 or KLMA_60198 or KLMA_70295 or MDJ2 [KLMA_20626] or PXA1 [KLMA_20193] or SBH1 [KLMA_80337] or SDH4 [KLMA_50550] or SEC61 [KLMA_20424] or SEC66 [KLMA_10811] or SRP102 [KLMA_20093] or SSH1 [KLMA_50087] or TIM17 [KLMA_10353] or TIM18 [KLMA_60294] or TIM21 [KLMA_50195] or TIM22 [KLMA_20731] or TOM20 [KLMA_70202] or YET1 [KLMA_40309] or YET3 [KLMA_40459]

22. active diffusion: D-mannitol [e]<=>[c]
   ATP [cytoplasm] + D-mannitol [extracellular] + H2O [cytoplasm] => ADP [cytoplasm] + D-mannitol [cytoplasm] + H+ [cytoplasm] + phosphate [cytoplasm]
   Genes: CDR4 [KLMA_10655] or PDR5 [KLMA_40244] or PDR5 [KLMA_40245] or SNQ2 [KLMA_10653]

23. active diffusion: decanoate [c]=>[e]
   ATP [cytoplasm] + decanoate [cytoplasm] + H2O [cytoplasm] => ADP [cytoplasm] + decanoate [extracellular] + H+ [cytoplasm] + phosphate [cytoplasm]
   Genes: COX7 [KLMA_80322] or KLMA_30456 or KLMA_40511 or KLMA_60198 or KLMA_70295 or MDJ2 [KLMA_20626] or SBH1 [KLMA_80337] or SDH4 [KLMA_50550] or SEC61 [KLMA_20424] or SEC66 [KLMA_10811] or SRP102 [KLMA_20093] or SSH1 [KLMA_50087] or TIM17 [KLMA_10353] or TIM18 [KLMA_60294] or TIM21 [KLMA_50195] or TIM22 [KLMA_20731] or TOM20 [KLMA_70202] or YET1 [KLMA_40309] or YET3 [KLMA_40459]

24. active diffusion: decanoate [e]=>[c]
   ATP [extracellular] + decanoate [extracellular] + H2O [extracellular] => ADP [extracellular] + decanoate [cytoplasm] + H+ [extracellular] + phosphate [extracellular]
   Genes: COX7 [KLMA_80322] or KLMA_30456 or KLMA_40511 or KLMA_60198 or KLMA_70295 or MDJ2 [KLMA_20626] or SBH1 [KLMA_80337] or SDH4 [KLMA_50550] or SEC61 [KLMA_20424] or SEC66 [KLMA_10811] or SRP102 [KLMA_20093] or SSH1 [KLMA_50087] or TIM17 [KLMA_10353] or TIM18 [KLMA_60294] or TIM21 [KLMA_50195] or TIM22 [KLMA_20731] or TOM20 [KLMA_70202] or YET1 [KLMA_40309] or YET3 [KLMA_40459]

25. active diffusion: decanoate [c]=>[m]
   ATP [mitochondrion] + decanoate [cytoplasm] + H2O [mitochondrion] => ADP [mitochondrion] + decanoate [mitochondrion] + H+ [mitochondrion] + phosphate [mitochondrion]
   Genes: HRD1 [KLMA_10257] or HRD3 [KLMA_70251] or USA1 [KLMA_40573]

26. active diffusion: decanoate [m]=>[c]
   ATP [mitochondrion] + decanoate [mitochondrion] + H2O [mitochondrion] => ADP [mitochondrion] + decanoate [cytoplasm] + H+ [mitochondrion] + phosphate [mitochondrion]
   Genes: COX7 [KLMA_80322] or KLMA_30456 or KLMA_40511 or KLMA_60198 or KLMA_70295 or MDJ2 [KLMA_20626] or SBH1 [KLMA_80337] or SDH4 [KLMA_50550] or SEC61 [KLMA_20424] or SEC66 [KLMA_10811] or SRP102 [KLMA_20093] or SSH1 [KLMA_50087] or TIM17 [KLMA_10353] or TIM18 [KLMA_60294] or TIM21 [KLMA_50195] or TIM22 [KLMA_20731] or TOM20 [KLMA_70202] or YET1 [KLMA_40309] or YET3 [KLMA_40459]

27. active diffusion: decanoate [e]=>[c]
   ATP [cytoplasm] + decanoate [extracellular] + H2O [cytoplasm] => ADP [cytoplasm] + decanoate [cytoplasm] + H+ [cytoplasm] + phosphate [cytoplasm]
   Genes: HRD1 [KLMA_10257] or HRD3 [KLMA_70251] or USA1 [KLMA_40573]

28. active diffusion: episterol [c]=>[e]
   ATP [cytoplasm] + episterol [cytoplasm] + H2O [cytoplasm] => ADP [cytoplasm] + episterol [extracellular] + H+ [cytoplasm] + phosphate [cytoplasm]
   Genes: DNF3 [KLMA_20644] or DRS2 [KLMA_50118] or NEO1 [KLMA_70191] or SPF1 [KLMA_10710] or YPK9 [KLMA_50290]

29. active diffusion: episterol [e]=>[c]
   ATP [cytoplasm] + episterol [extracellular] + H2O [cytoplasm] => ADP [cytoplasm] + episterol [cytoplasm] + H+ [cytoplasm] + phosphate [cytoplasm]
   Genes: CDR4 [KLMA_10655] or PDR5 [KLMA_40244] or PDR5 [KLMA_40245] or SNQ2 [KLMA_10653]

30. active diffusion: ergosta-5,7,22,24(28)-tetraen-3beta-ol [c]=>[e]
   ATP [cytoplasm] + ergosta-5,7,22,24(28)-tetraen-3beta-ol [cytoplasm] + H2O [cytoplasm] => ADP [cytoplasm] + ergosta-5,7,22,24(28)-tetraen-3beta-ol [extracellular] + H+ [cytoplasm] + phosphate [cytoplasm]
   Genes: DNF3 [KLMA_20644] or DRS2 [KLMA_50118] or NEO1 [KLMA_70191] or SPF1 [KLMA_10710] or YPK9 [KLMA_50290]

31. active diffusion: ergosta-5,7,22,24(28)-tetraen-3beta-ol [e]=>[c]
   ATP [cytoplasm] + ergosta-5,7,22,24(28)-tetraen-3beta-ol [extracellular] + H2O [cytoplasm] => ADP [cytoplasm] + ergosta-5,7,22,24(28)-tetraen-3beta-ol [cytoplasm] + H+ [cytoplasm] + phosphate [cytoplasm]
   Genes: CDR4 [KLMA_10655] or PDR5 [KLMA_40244] or PDR5 [KLMA_40245] or SNQ2 [KLMA_10653]

32. active diffusion: ergosterol [c]=>[e]
   ATP [cytoplasm] + ergosterol [cytoplasm] + H2O [cytoplasm] => ADP [cytoplasm] + ergosterol [extracellular] + H+ [cytoplasm] + phosphate [cytoplasm]
   Genes: DNF3 [KLMA_20644] or DRS2 [KLMA_50118] or NEO1 [KLMA_70191] or SPF1 [KLMA_10710] or YPK9 [KLMA_50290]

33. active diffusion: ergosterol [e]=>[c]
   ATP [cytoplasm] + ergosterol [extracellular] + H2O [cytoplasm] => ADP [cytoplasm] + ergosterol [cytoplasm] + H+ [cytoplasm] + phosphate [cytoplasm]
   Genes: CDR4 [KLMA_10655] or PDR5 [KLMA_40244] or PDR5 [KLMA_40245] or SNQ2 [KLMA_10653]

34. active diffusion: ethanol [c]=>[e]
   ATP [cytoplasm] + ethanol [cytoplasm] + H2O [cytoplasm] => ADP [cytoplasm] + ethanol [extracellular] + H+ [cytoplasm] + phosphate [cytoplasm]
   Genes: ADP1 [KLMA_20471] or CDR4 [KLMA_10655] or PDR5 [KLMA_40244] or PDR5 [KLMA_40245] or SNQ2 [KLMA_10653]

35. active diffusion: ethanol [e]=>[c]
   ATP [cytoplasm] + ethanol [extracellular] + H2O [cytoplasm] => ADP [cytoplasm] + ethanol [cytoplasm] + H+ [cytoplasm] + phosphate [cytoplasm]
   Genes: CDR4 [KLMA_10655] or PDR5 [KLMA_40244] or PDR5 [KLMA_40245] or SNQ2 [KLMA_10653]

36. active diffusion: L-arginine [c]=>[e]
   ATP [cytoplasm] + H2O [cytoplasm] + L-arginine [cytoplasm] => ADP [cytoplasm] + H+ [cytoplasm] + L-arginine [extracellular] + phosphate [cytoplasm]
   Genes: ADP1 [KLMA_20471] or CDR4 [KLMA_10655] or PDR5 [KLMA_40244] or PDR5 [KLMA_40245] or SNQ2 [KLMA_10653]

37. active diffusion: L-arginine [e]=>[c]
   ATP [cytoplasm] + H2O [cytoplasm] + L-arginine [extracellular] => ADP [cytoplasm] + H+ [cytoplasm] + L-arginine [cytoplasm] + phosphate [cytoplasm]
   Genes: CDR4 [KLMA_10655] or PDR5 [KLMA_40244] or PDR5 [KLMA_40245] or SNQ2 [KLMA_10653]

38. active diffusion: L-asparagine [c]=>[e]
   ATP [cytoplasm] + H2O [cytoplasm] + L-asparagine [cytoplasm] => ADP [cytoplasm] + H+ [cytoplasm] + L-asparagine [extracellular] + phosphate [cytoplasm]
   Genes: ADP1 [KLMA_20471] or CDR4 [KLMA_10655] or PDR5 [KLMA_40244] or PDR5 [KLMA_40245] or SNQ2 [KLMA_10653]

39. active diffusion: L-asparagine [e]=>[c]
   ATP [cytoplasm] + H2O [cytoplasm] + L-asparagine [extracellular] => ADP [cytoplasm] + H+ [cytoplasm] + L-asparagine [cytoplasm] + phosphate [cytoplasm]
   Genes: CDR4 [KLMA_10655] or PDR5 [KLMA_40244] or PDR5 [KLMA_40245] or SNQ2 [KLMA_10653]

40. active diffusion: L-citrulline [c]=>[e]
   ATP [cytoplasm] + H2O [cytoplasm] + L-citrulline [cytoplasm] => ADP [cytoplasm] + H+ [cytoplasm] + L-citrulline [extracellular] + phosphate [cytoplasm]
   Genes: ADP1 [KLMA_20471] or CDR4 [KLMA_10655] or DNF3 [KLMA_20644] or DRS2 [KLMA_50118] or NEO1 [KLMA_70191] or PDR5 [KLMA_40244] or PDR5 [KLMA_40245] or SNQ2 [KLMA_10653] or SPF1 [KLMA_10710] or YPK9 [KLMA_50290]

41. active diffusion: L-citrulline [e]=>[c]
   ATP [cytoplasm] + H2O [cytoplasm] + L-citrulline [extracellular] => ADP [cytoplasm] + H+ [cytoplasm] + L-citrulline [cytoplasm] + phosphate [cytoplasm]
   Genes: CDR4 [KLMA_10655] or PDR5 [KLMA_40244] or PDR5 [KLMA_40245] or SNQ2 [KLMA_10653]

42. active diffusion: L-glutamate [c]=>[e]
   ATP [cytoplasm] + H2O [cytoplasm] + L-glutamate [cytoplasm] => ADP [cytoplasm] + H+ [cytoplasm] + L-glutamate [extracellular] + phosphate [cytoplasm]
   Genes: ADP1 [KLMA_20471] or CDR4 [KLMA_10655] or PDR5 [KLMA_40244] or PDR5 [KLMA_40245] or SNQ2 [KLMA_10653]

43. active diffusion: L-glutamate [e]=>[c]
   ATP [cytoplasm] + H2O [cytoplasm] + L-glutamate [extracellular] => ADP [cytoplasm] + H+ [cytoplasm] + L-glutamate [cytoplasm] + phosphate [cytoplasm]
   Genes: CDR4 [KLMA_10655] or PDR5 [KLMA_40244] or PDR5 [KLMA_40245] or SNQ2 [KLMA_10653]

44. active diffusion: L-glutamine [c]=>[e]
   ATP [cytoplasm] + H2O [cytoplasm] + L-glutamine [cytoplasm] => ADP [cytoplasm] + H+ [cytoplasm] + L-glutamine [extracellular] + phosphate [cytoplasm]
   Genes: ADP1 [KLMA_20471] or CDR4 [KLMA_10655] or PDR5 [KLMA_40244] or PDR5 [KLMA_40245] or SNQ2 [KLMA_10653]

45. active diffusion: L-glutamine [e]=>[c]
   ATP [cytoplasm] + H2O [cytoplasm] + L-glutamine [extracellular] => ADP [cytoplasm] + H+ [cytoplasm] + L-glutamine [cytoplasm] + phosphate [cytoplasm]
   Genes: CDR4 [KLMA_10655] or PDR5 [KLMA_40244] or PDR5 [KLMA_40245] or SNQ2 [KLMA_10653]

46. active diffusion: L-glycine [c]=>[e]
   ATP [cytoplasm] + H2O [cytoplasm] + L-glycine [cytoplasm] => ADP [cytoplasm] + H+ [cytoplasm] + L-glycine [extracellular] + phosphate [cytoplasm]
   Genes: ADP1 [KLMA_20471] or CDR4 [KLMA_10655] or PDR5 [KLMA_40244] or PDR5 [KLMA_40245] or SNQ2 [KLMA_10653]

47. active diffusion: L-glycine [e]=>[c]
   ATP [cytoplasm] + H2O [cytoplasm] + L-glycine [extracellular] => ADP [cytoplasm] + H+ [cytoplasm] + L-glycine [cytoplasm] + phosphate [cytoplasm]
   Genes: CDR4 [KLMA_10655] or PDR5 [KLMA_40244] or PDR5 [KLMA_40245] or SNQ2 [KLMA_10653]

48. active diffusion: L-histidine [c]=>[e]
   ATP [cytoplasm] + H2O [cytoplasm] + L-histidine [cytoplasm] => ADP [cytoplasm] + H+ [cytoplasm] + L-histidine [extracellular] + phosphate [cytoplasm]
   Genes: ADP1 [KLMA_20471] or BPT1 [KLMA_10678] or CDR4 [KLMA_10655] or MDL1 [KLMA_10089] or MDL2 [KLMA_80021] or PDR5 [KLMA_40244] or PDR5 [KLMA_40245] or SNQ2 [KLMA_10653] or STE6 [KLMA_30034] or YBT1 [KLMA_80415] or YCF1 [KLMA_40176]

49. active diffusion: L-histidine [e]=>[c]
   ATP [cytoplasm] + H2O [cytoplasm] + L-histidine [extracellular] => ADP [cytoplasm] + H+ [cytoplasm] + L-histidine [cytoplasm] + phosphate [cytoplasm]
   Genes: CDR4 [KLMA_10655] or PDR5 [KLMA_40244] or PDR5 [KLMA_40245] or SNQ2 [KLMA_10653]

50. active diffusion: L-lysine [c]=>[e]
   ATP [cytoplasm] + H2O [cytoplasm] + L-lysine [cytoplasm] => ADP [cytoplasm] + H+ [cytoplasm] + L-lysine [extracellular] + phosphate [cytoplasm]
   Genes: ADP1 [KLMA_20471] or CDR4 [KLMA_10655] or PDR5 [KLMA_40244] or PDR5 [KLMA_40245] or SNQ2 [KLMA_10653]

51. active diffusion: L-lysine [e]=>[c]
   ATP [cytoplasm] + H2O [cytoplasm] + L-lysine [extracellular] => ADP [cytoplasm] + H+ [cytoplasm] + L-lysine [cytoplasm] + phosphate [cytoplasm]
   Genes: CDR4 [KLMA_10655] or PDR5 [KLMA_40244] or PDR5 [KLMA_40245] or SNQ2 [KLMA_10653]

52. active diffusion: L-methionine [c]=>[e]
   ATP [cytoplasm] + H2O [cytoplasm] + L-methionine [cytoplasm] => ADP [cytoplasm] + H+ [cytoplasm] + L-methionine [extracellular] + phosphate [cytoplasm]
   Genes: ADP1 [KLMA_20471] or CDR4 [KLMA_10655] or DNF3 [KLMA_20644] or DRS2 [KLMA_50118] or NEO1 [KLMA_70191] or PDR5 [KLMA_40244] or PDR5 [KLMA_40245] or SNQ2 [KLMA_10653] or SPF1 [KLMA_10710] or YPK9 [KLMA_50290]

53. active diffusion: L-methionine [e]=>[c]
   ATP [cytoplasm] + H2O [cytoplasm] + L-methionine [extracellular] => ADP [cytoplasm] + H+ [cytoplasm] + L-methionine [cytoplasm] + phosphate [cytoplasm]
   Genes: CDR4 [KLMA_10655] or PDR5 [KLMA_40244] or PDR5 [KLMA_40245] or SNQ2 [KLMA_10653]

54. active diffusion: L-ornithine [c]=>[e]
   ATP [cytoplasm] + H2O [cytoplasm] + L-ornithine [cytoplasm] => ADP [cytoplasm] + H+ [cytoplasm] + L-ornithine [extracellular] + phosphate [cytoplasm]
   Genes: ADP1 [KLMA_20471] or CDR4 [KLMA_10655] or PDR5 [KLMA_40244] or PDR5 [KLMA_40245] or SNQ2 [KLMA_10653]

55. active diffusion: L-ornithine [e]=>[c]
   ATP [cytoplasm] + H2O [cytoplasm] + L-ornithine [extracellular] => ADP [cytoplasm] + H+ [cytoplasm] + L-ornithine [cytoplasm] + phosphate [cytoplasm]
   Genes: CDR4 [KLMA_10655] or PDR5 [KLMA_40244] or PDR5 [KLMA_40245] or SNQ2 [KLMA_10653]

56. active diffusion: L-phenylalanine [c]=>[e]
   ATP [cytoplasm] + H2O [cytoplasm] + L-phenylalanine [cytoplasm] => ADP [cytoplasm] + H+ [cytoplasm] + L-phenylalanine [extracellular] + phosphate [cytoplasm]
   Genes: ADP1 [KLMA_20471] or CDR4 [KLMA_10655] or PDR5 [KLMA_40244] or PDR5 [KLMA_40245] or SNQ2 [KLMA_10653]

57. active diffusion: L-phenylalanine [e]=>[c]
   ATP [cytoplasm] + H2O [cytoplasm] + L-phenylalanine [extracellular] => ADP [cytoplasm] + H+ [cytoplasm] + L-phenylalanine [cytoplasm] + phosphate [cytoplasm]
   Genes: CDR4 [KLMA_10655] or PDR5 [KLMA_40244] or PDR5 [KLMA_40245] or SNQ2 [KLMA_10653]

58. active diffusion: L-proline [c]=>[e]
   ATP [cytoplasm] + H2O [cytoplasm] + L-proline [cytoplasm] => ADP [cytoplasm] + H+ [cytoplasm] + L-proline [extracellular] + phosphate [cytoplasm]
   Genes: ADP1 [KLMA_20471] or CDR4 [KLMA_10655] or PDR5 [KLMA_40244] or PDR5 [KLMA_40245] or SNQ2 [KLMA_10653]

59. active diffusion: L-proline [e]=>[c]
   ATP [cytoplasm] + H2O [cytoplasm] + L-proline [extracellular] => ADP [cytoplasm] + H+ [cytoplasm] + L-proline [cytoplasm] + phosphate [cytoplasm]
   Genes: CDR4 [KLMA_10655] or PDR5 [KLMA_40244] or PDR5 [KLMA_40245] or SNQ2 [KLMA_10653]

60. active diffusion: L-threonine [c]=>[e]
   ATP [cytoplasm] + H2O [cytoplasm] + L-threonine [cytoplasm] => ADP [cytoplasm] + H+ [cytoplasm] + L-threonine [extracellular] + phosphate [cytoplasm]
   Genes: ADP1 [KLMA_20471] or CDR4 [KLMA_10655] or PDR5 [KLMA_40244] or PDR5 [KLMA_40245] or SNQ2 [KLMA_10653]

61. active diffusion: L-threonine [e]=>[c]
   ATP [cytoplasm] + H2O [cytoplasm] + L-threonine [extracellular] => ADP [cytoplasm] + H+ [cytoplasm] + L-threonine [cytoplasm] + phosphate [cytoplasm]
   Genes: CDR4 [KLMA_10655] or PDR5 [KLMA_40244] or PDR5 [KLMA_40245] or SNQ2 [KLMA_10653]

62. active diffusion: L-tryptophan [c]=>[e]
   ATP [cytoplasm] + H2O [cytoplasm] + L-tryptophan [cytoplasm] => ADP [cytoplasm] + H+ [cytoplasm] + L-tryptophan [extracellular] + phosphate [cytoplasm]
   Genes: ADP1 [KLMA_20471] or CDR4 [KLMA_10655] or PDR5 [KLMA_40244] or PDR5 [KLMA_40245] or SNQ2 [KLMA_10653]

63. active diffusion: L-tryptophan [e]=>[c]
   ATP [cytoplasm] + H2O [cytoplasm] + L-tryptophan [extracellular] => ADP [cytoplasm] + H+ [cytoplasm] + L-tryptophan [cytoplasm] + phosphate [cytoplasm]
   Genes: CDR4 [KLMA_10655] or PDR5 [KLMA_40244] or PDR5 [KLMA_40245] or SNQ2 [KLMA_10653]

64. active diffusion: L-tyrosine [c]=>[e]
   ATP [cytoplasm] + H2O [cytoplasm] + L-tyrosine [cytoplasm] => ADP [cytoplasm] + H+ [cytoplasm] + L-tyrosine [extracellular] + phosphate [cytoplasm]
   Genes: ADP1 [KLMA_20471] or CDR4 [KLMA_10655] or PDR5 [KLMA_40244] or PDR5 [KLMA_40245] or SNQ2 [KLMA_10653]

65. active diffusion: L-tyrosine [e]=>[c]
   ATP [cytoplasm] + H2O [cytoplasm] + L-tyrosine [extracellular] => ADP [cytoplasm] + H+ [cytoplasm] + L-tyrosine [cytoplasm] + phosphate [cytoplasm]
   Genes: CDR4 [KLMA_10655] or PDR5 [KLMA_40244] or PDR5 [KLMA_40245] or SNQ2 [KLMA_10653]

66. active diffusion: L-valine [c]=>[e]
   ATP [cytoplasm] + H2O [cytoplasm] + L-valine [cytoplasm] => ADP [cytoplasm] + H+ [cytoplasm] + L-valine [extracellular] + phosphate [cytoplasm]
   Genes: ADP1 [KLMA_20471] or CDR4 [KLMA_10655] or PDR5 [KLMA_40244] or PDR5 [KLMA_40245] or SNQ2 [KLMA_10653]

67. active diffusion: L-valine [e]=>[c]
   ATP [cytoplasm] + H2O [cytoplasm] + L-valine [extracellular] => ADP [cytoplasm] + H+ [cytoplasm] + L-valine [cytoplasm] + phosphate [cytoplasm]
   Genes: CDR4 [KLMA_10655] or PDR5 [KLMA_40244] or PDR5 [KLMA_40245] or SNQ2 [KLMA_10653]

68. active diffusion: myristate [c]=>[e]
   ATP [cytoplasm] + H2O [cytoplasm] + myristate [cytoplasm] => ADP [cytoplasm] + H+ [cytoplasm] + myristate [extracellular] + phosphate [cytoplasm]
   Genes: DNF3 [KLMA_20644] or DRS2 [KLMA_50118] or NEO1 [KLMA_70191] or SPF1 [KLMA_10710] or YPK9 [KLMA_50290]

69. active diffusion: myristate [c]=>[m]
   ATP [mitochondrion] + H2O [mitochondrion] + myristate [cytoplasm] => ADP [mitochondrion] + H+ [mitochondrion] + myristate [mitochondrion] + phosphate [mitochondrion]
   Genes: HRD1 [KLMA_10257] or HRD3 [KLMA_70251] or USA1 [KLMA_40573]

70. active diffusion: myristate [m]=>[c]
   ATP [mitochondrion] + H2O [mitochondrion] + myristate [mitochondrion] => ADP [mitochondrion] + H+ [mitochondrion] + myristate [cytoplasm] + phosphate [mitochondrion]
   Genes: COX7 [KLMA_80322] or KLMA_30456 or KLMA_40511 or KLMA_60198 or KLMA_70295 or MDJ2 [KLMA_20626] or SBH1 [KLMA_80337] or SDH4 [KLMA_50550] or SEC61 [KLMA_20424] or SEC66 [KLMA_10811] or SRP102 [KLMA_20093] or SSH1 [KLMA_50087] or TIM17 [KLMA_10353] or TIM18 [KLMA_60294] or TIM21 [KLMA_50195] or TIM22 [KLMA_20731] or TOM20 [KLMA_70202] or YET1 [KLMA_40309] or YET3 [KLMA_40459]

71. active diffusion: nicotinate [c]=>[e]
   ATP [cytoplasm] + H2O [cytoplasm] + nicotinate [cytoplasm] => ADP [cytoplasm] + H+ [cytoplasm] + nicotinate [extracellular] + phosphate [cytoplasm]
   Genes: ADP1 [KLMA_20471] or CDR4 [KLMA_10655] or PDR5 [KLMA_40244] or PDR5 [KLMA_40245] or SNQ2 [KLMA_10653]

72. active diffusion: nicotinate [e]=>[c]
   ATP [cytoplasm] + H2O [cytoplasm] + nicotinate [extracellular] => ADP [cytoplasm] + H+ [cytoplasm] + nicotinate [cytoplasm] + phosphate [cytoplasm]
   Genes: CDR4 [KLMA_10655] or PDR5 [KLMA_40244] or PDR5 [KLMA_40245] or SNQ2 [KLMA_10653]

73. active diffusion: nitric oxide [c]=>[e]
   ATP [cytoplasm] + H2O [cytoplasm] + nitric oxide [cytoplasm] => ADP [cytoplasm] + H+ [cytoplasm] + nitric oxide [extracellular] + phosphate [cytoplasm]
   Genes: ADP1 [KLMA_20471] or CDR4 [KLMA_10655] or PDR5 [KLMA_40244] or PDR5 [KLMA_40245] or SNQ2 [KLMA_10653]

74. active diffusion: nitric oxide [e]=>[c]
   ATP [cytoplasm] + H2O [cytoplasm] + nitric oxide [extracellular] => ADP [cytoplasm] + H+ [cytoplasm] + nitric oxide [cytoplasm] + phosphate [cytoplasm]
   Genes: CDR4 [KLMA_10655] or PDR5 [KLMA_40244] or PDR5 [KLMA_40245] or SNQ2 [KLMA_10653]

75. active diffusion: octanoate [c]=>[m]
   ATP [mitochondrion] + H2O [mitochondrion] + octanoate [cytoplasm] => ADP [mitochondrion] + H+ [mitochondrion] + octanoate [mitochondrion] + phosphate [mitochondrion]
   Genes: HRD1 [KLMA_10257] or HRD3 [KLMA_70251] or USA1 [KLMA_40573]

76. active diffusion: octanoate [m]=>[c]
   ATP [mitochondrion] + H2O [mitochondrion] + octanoate [mitochondrion] => ADP [mitochondrion] + H+ [mitochondrion] + octanoate [cytoplasm] + phosphate [mitochondrion]
   Genes: COX7 [KLMA_80322] or KLMA_30456 or KLMA_40511 or KLMA_60198 or KLMA_70295 or MDJ2 [KLMA_20626] or SBH1 [KLMA_80337] or SDH4 [KLMA_50550] or SEC61 [KLMA_20424] or SEC66 [KLMA_10811] or SRP102 [KLMA_20093] or SSH1 [KLMA_50087] or TIM17 [KLMA_10353] or TIM18 [KLMA_60294] or TIM21 [KLMA_50195] or TIM22 [KLMA_20731] or TOM20 [KLMA_70202] or YET1 [KLMA_40309] or YET3 [KLMA_40459]

77. active diffusion: palmitate [c]=>[e]
   ATP [cytoplasm] + H2O [cytoplasm] + palmitate [cytoplasm] => ADP [cytoplasm] + H+ [cytoplasm] + palmitate [extracellular] + phosphate [cytoplasm]
   Genes: DNF3 [KLMA_20644] or DRS2 [KLMA_50118] or NEO1 [KLMA_70191] or SPF1 [KLMA_10710] or YPK9 [KLMA_50290]

78. active diffusion: palmitate [m]=>[c]
   ATP [cytoplasm] + H2O [cytoplasm] + palmitate [extracellular] => ADP [cytoplasm] + H+ [cytoplasm] + palmitate [cytoplasm] + phosphate [cytoplasm]
   Genes: PXA1 [KLMA_20193]

79. active diffusion: palmitate [c]=>[m]
   ATP [mitochondrion] + H2O [mitochondrion] + palmitate [cytoplasm] => ADP [mitochondrion] + H+ [mitochondrion] + palmitate [mitochondrion] + phosphate [mitochondrion]
   Genes: HRD1 [KLMA_10257] or HRD3 [KLMA_70251] or USA1 [KLMA_40573]

80. active diffusion: palmitate [m]=>[c]
   ATP [mitochondrion] + H2O [mitochondrion] + palmitate [mitochondrion] => ADP [mitochondrion] + H+ [mitochondrion] + palmitate [cytoplasm] + phosphate [mitochondrion]
   Genes: COX7 [KLMA_80322] or KLMA_30456 or KLMA_40511 or KLMA_60198 or KLMA_70295 or MDJ2 [KLMA_20626] or SBH1 [KLMA_80337] or SDH4 [KLMA_50550] or SEC61 [KLMA_20424] or SEC66 [KLMA_10811] or SRP102 [KLMA_20093] or SSH1 [KLMA_50087] or TIM17 [KLMA_10353] or TIM18 [KLMA_60294] or TIM21 [KLMA_50195] or TIM22 [KLMA_20731] or TOM20 [KLMA_70202] or YET1 [KLMA_40309] or YET3 [KLMA_40459]

81. active diffusion: succinate [c]=>[e]
   ATP [cytoplasm] + H2O [cytoplasm] + succinate [cytoplasm] => ADP [cytoplasm] + H+ [cytoplasm] + phosphate [cytoplasm] + succinate [extracellular]
   Genes: ADP1 [KLMA_20471] or CDR4 [KLMA_10655] or PDR5 [KLMA_40244] or PDR5 [KLMA_40245] or SNQ2 [KLMA_10653]

82. active diffusion: succinate [e]=>[c]
   ATP [cytoplasm] + H2O [cytoplasm] + succinate [extracellular] => ADP [cytoplasm] + H+ [cytoplasm] + phosphate [cytoplasm] + succinate [cytoplasm]
   Genes: CDR4 [KLMA_10655] or PDR5 [KLMA_40244] or PDR5 [KLMA_40245] or SNQ2 [KLMA_10653]

83. active diffusion: TRX1 [c]=>[m]
   ATP [mitochondrion] + H2O [mitochondrion] + TRX1 [cytoplasm] => ADP [mitochondrion] + H+ [mitochondrion] + phosphate [mitochondrion] + TRX1 [mitochondrion]
   Genes: HRD1 [KLMA_10257] or HRD3 [KLMA_70251] or USA1 [KLMA_40573]

84. active diffusion: TRX1 [m]=>[c]
   ATP [mitochondrion] + H2O [mitochondrion] + TRX1 [mitochondrion] => ADP [mitochondrion] + H+ [mitochondrion] + phosphate [mitochondrion] + TRX1 [cytoplasm]
   Genes: KLMA_30456 or KLMA_40511 or KLMA_60198 or KLMA_70295 or MDJ2 [KLMA_20626] or SBH1 [KLMA_80337] or SDH4 [KLMA_50550] or SEC61 [KLMA_20424] or SEC66 [KLMA_10811] or SRP102 [KLMA_20093] or SSH1 [KLMA_50087] or TIM17 [KLMA_10353] or TIM18 [KLMA_60294] or TIM21 [KLMA_50195] or TIM22 [KLMA_20731] or TOM20 [KLMA_70202] or YET1 [KLMA_40309] or YET3 [KLMA_40459]

85. active diffusion: TRX1 disulphide [c]=>[m]
   ATP [mitochondrion] + H2O [mitochondrion] + TRX1 disulphide [cytoplasm] => ADP [mitochondrion] + H+ [mitochondrion] + phosphate [mitochondrion] + TRX1 disulphide [mitochondrion]
   Genes: HRD1 [KLMA_10257] or HRD3 [KLMA_70251] or USA1 [KLMA_40573]

86. active diffusion: TRX1 disulphide [m]=>[c]
   ATP [mitochondrion] + H2O [mitochondrion] + TRX1 disulphide [mitochondrion] => ADP [mitochondrion] + H+ [mitochondrion] + phosphate [mitochondrion] + TRX1 disulphide [cytoplasm]
   Genes: COX7 [KLMA_80322] or KLMA_30456 or KLMA_40511 or KLMA_60198 or KLMA_70295 or MDJ2 [KLMA_20626] or SBH1 [KLMA_80337] or SDH4 [KLMA_50550] or SEC61 [KLMA_20424] or SEC66 [KLMA_10811] or SRP102 [KLMA_20093] or SSH1 [KLMA_50087] or TIM17 [KLMA_10353] or TIM18 [KLMA_60294] or TIM21 [KLMA_50195] or TIM22 [KLMA_20731] or TOM20 [KLMA_70202] or YET1 [KLMA_40309] or YET3 [KLMA_40459]

87. active diffusion: uracil [c]=>[e]
   ATP [cytoplasm] + H2O [cytoplasm] + uracil [cytoplasm] => ADP [cytoplasm] + H+ [cytoplasm] + phosphate [cytoplasm] + uracil [extracellular]
   Genes: ADP1 [KLMA_20471] or CDR4 [KLMA_10655] or PDR5 [KLMA_40244] or PDR5 [KLMA_40245] or SNQ2 [KLMA_10653]

88. active diffusion: uracil [e]=>[c]
   ATP [cytoplasm] + H2O [cytoplasm] + uracil [extracellular] => ADP [cytoplasm] + H+ [cytoplasm] + phosphate [cytoplasm] + uracil [cytoplasm]
   Genes: CDR4 [KLMA_10655] or PDR5 [KLMA_40244] or PDR5 [KLMA_40245] or SNQ2 [KLMA_10653]

89. active diffusion: vitamin D2 [c]=>[e]
   ATP [cytoplasm] + H2O [cytoplasm] + vitamin D2 [cytoplasm] => ADP [cytoplasm] + H+ [cytoplasm] + phosphate [cytoplasm] + vitamin D2 [extracellular]
   Genes: ADP1 [KLMA_20471] or CDR4 [KLMA_10655] or PDR5 [KLMA_40244] or PDR5 [KLMA_40245] or SNQ2 [KLMA_10653]

90. active diffusion: vitamin D2 [e]=>[c]
   ATP [cytoplasm] + H2O [cytoplasm] + vitamin D2 [extracellular] => ADP [cytoplasm] + H+ [cytoplasm] + phosphate [cytoplasm] + vitamin D2 [cytoplasm]
   Genes: CDR4 [KLMA_10655] or PDR5 [KLMA_40244] or PDR5 [KLMA_40245] or SNQ2 [KLMA_10653]

91. active diffusion: zymosterol [c]=>[e]
   ATP [cytoplasm] + H2O [cytoplasm] + zymosterol [cytoplasm] => ADP [cytoplasm] + H+ [cytoplasm] + phosphate [cytoplasm] + zymosterol [extracellular]
   Genes: DNF3 [KLMA_20644] or DRS2 [KLMA_50118] or NEO1 [KLMA_70191] or SPF1 [KLMA_10710] or YPK9 [KLMA_50290]

92. active diffusion: zymosterol [e]=>[c]
   ATP [cytoplasm] + H2O [cytoplasm] + zymosterol [extracellular] => ADP [cytoplasm] + H+ [cytoplasm] + phosphate [cytoplasm] + zymosterol [cytoplasm]
   Genes: CDR4 [KLMA_10655] or PDR5 [KLMA_40244] or PDR5 [KLMA_40245] or SNQ2 [KLMA_10653]

Genes: MDL1, MDL2, STE6, ADP1, CDR4, PDR5, SNQ2, DNF3, DRS2, NEO1, SPF1, YPK9, COX7, KLMA_30456, KLMA_40511, KLMA_60198, KLMA_70295, MDJ2, PXA1, SBH1, SDH4, SEC61, SEC66, SRP102, SSH1, TIM17, TIM18, TIM21, TIM22, TOM20, YET1, YET3, HRD1, HRD3, USA1, ATM1, BPT1, YBT1, YCF1

Subsystem: Transport reaction (active diffusion)